adenine deaminase (PA0148); also called add

Organism: Pseudomonas aeruginosa PAO1
Location: Cytoplasmic
Specific function: adenine deaminase activity, deaminase activity

Reactions:
adenosine + H+ + H2O => ammonium + inosine

Gene Ontology:
Function: adenine deaminase activity; deaminase activity